MNXR119275: T4 deoxyribonuclease IV

Reaction: a DNA containing deoxycytosine + H2O = a 3'-phospho-[DNA] + a 5'-deoxycytosine-[DNA]
Not balanced or not checked.
Compounds:
- a DNA containing deoxycytosine (MNXM147977; metacycM:DNA-Containing-Cytosine), C9H11N3O10P2*2, charge -2, SMILES [*]OP(=O)([O-])OC[C@H]1O[C@@H](N2C=CC(N)=NC2=O)C[C@@H]1OP(=O)([O-])O[*]
- H2O (WATER; mnx:WATER), H2O, charge 0, SMILES [H]O[H]
- a 3'-phospho-[DNA] (MNXM148711; metacycM:3-Phospho-DNA)
- a 5'-deoxycytosine-[DNA] (MNXM148791; metacycM:DNA-with-5-prime-deoxycytosine), C9H12N3O7P*, charge -1, SMILES [*]OP(=O)([O-])O[C@H]1C[C@H](N2C=CC(N)=NC2=O)O[C@@H]1CO
EC numbers: 3.1.21.9 (T4 deoxyribonuclease IV)

The same reaction in each source database:
- MetaCyc RXN-15317: a DNA containing deoxycytosine + H2O => a 3'-phospho-[DNA] + a 5'-deoxycytosine-[DNA]
